Pathway figure: a The most common type of glycolysis, the Embden–Meyerhof–Parnas (EMP) pathway, and the TCA cycle
Paper: Promiscuous activities of heterologous enzymes lead to unintended metabolic rerouting in Saccharomyces cerevisiae engineered to assimilate various sugars from renewable biomass. Eun Ju Yun, et al. Biotechnol Biofuels. 2018;11:140. PMC5950193, F6

Caption: a The most common type of glycolysis, the Embden–Meyerhof–Parnas (EMP) pathway, and the TCA cycle. The normalized abundance levels of the intracellular metabolites of S. cerevisiae strain EJ4 grown on galactose (GAL), glucose (GLC), xylose (XYL), or cellobiose (CB) related to the EMP pathway and TCA cycle are shown in box-whisker plots. The x-axis labels in the box-whisker plots represent the four different carbon sources with two different sampling timepoints, 1, mid-exponential phase; 2, late-exponential phase. b Extracellular accumulation of trisaccharide, glycerol, and fumarate during glucose fermentation by strain EJ4 is presented in box-whisker plots
